Reaction: NAD+ + L-Gulonate <-> NADH + H+ + 3-Dehydro-L-gulonate (SABIO-RK)

Homo sapiens: L-gulonate 3-dehydrogenase (EC 1.1.1.45), CRYL1 (Q9Y2S2). Source: Structural and functional characterization of rabbit and human L-gulonate 3-dehydrogenase (PMID 15809331).
  - NAD+ + L-Gulonate => 3-Dehydro-L-gulonate + NADH + H+; tissue liver; rate law Michaelis-Menten; recombinant; pH 7, 25 °C; Km(L-Gulonate) 0.00022 M, Vmax 4.8e-05 mol s^-1 g^-1, concentration(NAD+) 0.001 M
  - L-Gulonate + NAD+ => NADH + H+ + 3-Dehydro-L-gulonate; tissue liver; rate law Michaelis-Menten; recombinant; pH 7, 25 °C; concentration(L-Gulonate) 0.01 M, Km(NAD+) 1e-05 M, Vmax 4.767e-05 mol s^-1 g^-1
  - NAD+ + L-Gulonate => 3-Dehydro-L-gulonate + H+ + NADH; tissue liver; inhibited by Malonate; rate law Competitive inhibition; recombinant; pH 7, 25 °C; concentration(NAD+) 0.001 M, Ki(Malonate) 1e-06 M, concentration(L-Gulonate) 0 to 0.01 M
  - L-Gulonate + NAD+ => NADH + 3-Dehydro-L-gulonate + H+; tissue liver; inhibited by Malonate; rate law Uncompetitive inhibition; recombinant; pH 7, 25 °C; concentration(NAD+) 0 to 0.001 M, concentration(L-Gulonate) 0.01 M, Ki(Malonate) 1.9e-05 M
  - NAD+ + L-Gulonate => H+ + NADH + 3-Dehydro-L-gulonate; tissue liver; rate law Competitive product inhibition; recombinant; pH 7, 25 °C; concentration(L-Gulonate) 0.01 M, concentration(NAD+) 0 to 0.001 M, Ki(NADH) 2e-07 M
  - L-Gulonate + NAD+ => NADH + H+ + 3-Dehydro-L-gulonate; tissue liver; inhibited by Cibacron blue 3GA; rate law Competitive inhibition; recombinant; pH 7, 25 °C; concentration(L-Gulonate) 0.01 M, Ki(Cibacron blue 3GA) 1e-06 M, concentration(NAD+) 0 to 0.001 M
  - L-Gulonate + NAD+ => 3-Dehydro-L-gulonate + H+ + NADH; tissue liver; inhibited by Malonate
  - NAD+ + L-Gulonate => 3-Dehydro-L-gulonate + NADH + H+; tissue liver; inhibited by Ethylmalonate
  - NAD+ + L-Gulonate => NADH + H+ + 3-Dehydro-L-gulonate; tissue liver; activated by Phosphate; rate law Michaelis-Menten; recombinant; pH 7, 25 °C; concentration(NAD+) 0.001 M, concentration(Phosphate) 0.005 M, Km(L-Gulonate) 0.001 M, Vmax 6.833e-05 mol s^-1 g^-1
Oryctolagus cuniculus: L-gulonate 3-dehydrogenase (EC 1.1.1.45), CRYL1 (P14755). Source: Structural and functional characterization of rabbit and human L-gulonate 3-dehydrogenase (PMID 15809331).
  - L-Gulonate + NAD+ => 3-Dehydro-L-gulonate + NADH + H+; tissue liver; rate law Michaelis-Menten; pH 7, 25 °C; concentration(NAD+) 0.001 M, Km(L-Gulonate) 0.00021 M, Vmax 5.933e-05 mol s^-1 g^-1
  - NAD+ + L-Gulonate => 3-Dehydro-L-gulonate + NADH + H+; tissue lens; rate law Michaelis-Menten; recombinant; pH 7, 25 °C; Vmax 5.233e-05 mol s^-1 g^-1, Km(L-Gulonate) 0.00018 M, concentration(NAD+) 0.001 M
  - L-Gulonate + NAD+ => H+ + NADH + 3-Dehydro-L-gulonate; tissue liver; rate law Michaelis-Menten; pH 7, 25 °C; Vmax 6.133e-05 mol s^-1 g^-1, concentration(L-Gulonate) 0.01 M, Km(NAD+) 1.1e-05 M
  - L-Gulonate + NAD+ => H+ + NADH + 3-Dehydro-L-gulonate; tissue lens; rate law Michaelis-Menten; recombinant; pH 7, 25 °C; Vmax 5.15e-05 mol s^-1 g^-1, concentration(L-Gulonate) 0.01 M, Km(NAD+) 1e-05 M
  - NAD+ + L-Gulonate => 3-Dehydro-L-gulonate + NADH + H+; tissue lens; inhibited by Malonate; rate law Competitive inhibition; recombinant; pH 7, 25 °C; concentration(NAD+) 0.001 M, Ki(Malonate) 1.4e-05 M, concentration(L-Gulonate) 0 to 0.01 M
  - L-Gulonate + NAD+ => 3-Dehydro-L-gulonate + H+ + NADH; tissue lens; inhibited by Malonate; rate law Uncompetitive inhibition; recombinant; pH 7, 25 °C; concentration(L-Gulonate) 0.01 M, concentration(NAD+) 0 to 0.001 M, Ki(Malonate) 0.00017 M
  - L-Gulonate + NAD+ => 3-Dehydro-L-gulonate + NADH + H+; tissue lens; inhibited by Malonate
  - L-Gulonate + NAD+ => H+ + NADH + 3-Dehydro-L-gulonate; tissue lens; inhibited by Ethylmalonate
  - NAD+ + L-Gulonate => 3-Dehydro-L-gulonate + H+ + NADH; tissue lens
  - L-Gulonate + NAD+ => NADH + 3-Dehydro-L-gulonate + H+; tissue lens; rate law Sequential ordered; recombinant; pH 7, 25 °C; Km(L-Gulonate) 0.078 M, concentration(L-Gulonate) 0.04 M, Km(NAD+) 0.144 M, Vmax/Km(L-Gulonate) 0.0001 l g^-1 s^-1, Vmax 6.667e-06 mol s^-1 g^-1, Vmax/Km(NAD+) 5e-05 l g^-1 s^-1, concentration(NAD+) 0.005 M
  - NAD+ + L-Gulonate => H+ + NADH + 3-Dehydro-L-gulonate; tissue lens; rate law Sequential ordered; recombinant; pH 7, 25 °C; Km(L-Gulonate) 0.003 M, Vmax/Km(L-Gulonate) 0.008333 l g^-1 s^-1, concentration(L-Gulonate) 0.04 M, Km(NAD+) 0.007 M, Vmax 1.667e-05 mol s^-1 g^-1, Vmax/Km(NAD+) 0.003333 l g^-1 s^-1, concentration(NAD+) 0.005 M
  - NAD+ + L-Gulonate => H+ + 3-Dehydro-L-gulonate + NADH; tissue lens
  - L-Gulonate + NAD+ => 3-Dehydro-L-gulonate + NADH + H+; tissue lens; rate law Sequential ordered; recombinant; pH 7, 25 °C; Vmax 6.667e-07 mol s^-1 g^-1, concentration(NAD+) 0.005 M, Vmax/Km(NAD+) 0.0001667 l g^-1 s^-1, Km(L-Gulonate) 0.024 M, Vmax/Km(L-Gulonate) 3.333e-05 l g^-1 s^-1, concentration(L-Gulonate) 0.04 M, Km(NAD+) 0.004 M
  - L-Gulonate + NAD+ => NADH + 3-Dehydro-L-gulonate + H+; tissue lens; inhibited by Malonate
  - L-Gulonate + NAD+ => H+ + 3-Dehydro-L-gulonate + NADH; tissue lens; inhibited by Malonate
  - L-Gulonate + NAD+ => NADH + H+ + 3-Dehydro-L-gulonate; tissue lens; activated by Phosphate
  - NAD+ + L-Gulonate => H+ + NADH + 3-Dehydro-L-gulonate; tissue lens; activated by Phosphate